garcinone D
Homo sapiens, Comparative Toxicogenomics Database, MeSH C000620557

Interactions in context:
- garcinone D inhibits the reaction [APP protein binds to APP protein] (PMID 38552766)
